Pathway figure: Interplay between impaired mitophagy, oxidative stress, and AIM2 inflammasome activation; 1
Paper: Linking AIM2 Inflammasome Activation, Mitochondrial Dysfunction and Chronic Inflammation in Ankylosing Spondylitis. Catalina Alina Boengiu, et al. Cells. 2025 Dec;14(23). PMC12691365, F2
Possible Homo sapiens genes, matched automatically to the figure's text: AIM2, GSDMD, CGAS, IRF3, IRF7, TNF, STAT1, IRF9, STAT2

Caption: Schematic representation of the interplay between impaired mitophagy, oxidative stress, and AIM2 inflammasome activation; 1. mtROS and ox-mt DNA prime and activate AIM2 inflammasome and c-GAS/STING pathway simultaneously in the early activation stage (blue arrow); 2. INF-β activates the JAK-STAT pathway, increasing AIM2 transcriptional priming through ISGs and supplies pro-IL1-β (NfKB pathway); 3. JAK/STAT signaling pathway product (IL-6/IL-23–STAT3; IFNAR–STAT1/2) stabilizes the inflammatory cell state and maintains mitochondrial stress (via high metabolic/ROS set-point). These events appear in long term activation stage (brown arrow) (Created in 2025 BioRender. b, a. (accessed on 17 November 2025) https://BioRender.com/ygtpswt)
